# Plasmin (Plasminogen, PLG, UniProt P00747)

Organism: Homo sapiens
EC: 3.4.21.7

## Function
Angiostatin is an angiogenesis inhibitor that blocks neovascularization and growth of experimental primary and metastatic tumors in vivo

## Reactions catalysed
Fibrin (mesh) => Fibrin degradation products

## Reactions it takes part in
Plasminogen => Plasmin; catalysed by Tissue-type plasminogen activator